Reaction class: N1a-N1b:*-C5a:R-R
KEGG reaction class RC00992 (atom-type changes at the reaction centre, the different atoms and the matched atoms)

Substrate-product pairs:
  Amine / Phthalylamide
  Alkylamine / Protein N5-alkylglutamine
  Arylalkylamine / N-Acetylarylalkylamine
  gamma-L-Glutamyl-acceptor / Acceptor
  [Protein]-N6-(octanoyl)-L-lysine / [Lipoyl-carrier protein]-L-lysine
  Protein N6-(lipoyl)lysine / [Lipoyl-carrier protein]-L-lysine

Reactions:
  Agaritine + Acceptor <=> 4-Hydroxymethylphenylhydrazine + gamma-L-Glutamyl-acceptor (R03609)
  Protein glutamine + Alkylamine <=> Protein N5-alkylglutamine + Ammonia (R03983)
  N-Acetylarylalkylamine + H2O <=> Arylalkylamine + Acetate (R04727)
  Phthalylamide + H2O <=> Phthalate + Amine (R05167)
  Octanoyl-[acp] + [Lipoyl-carrier protein]-L-lysine <=> [Protein]-N6-(octanoyl)-L-lysine + Acyl-carrier protein (R07766)
  Lipoyl-[acp] + [Lipoyl-carrier protein]-L-lysine <=> Protein N6-(lipoyl)lysine + Acyl-carrier protein (R07769)
  Lipoyl-AMP + [Lipoyl-carrier protein]-L-lysine <=> Protein N6-(lipoyl)lysine + AMP (R07771)
  ATP + (R)-Lipoate + [Lipoyl-carrier protein]-L-lysine <=> Protein N6-(lipoyl)lysine + AMP + Diphosphate (R11143)

Orthologs:
  lipoate---protein ligase [EC:6.3.1.20] (K03800)
  lipoyl(octanoyl) transferase [EC:2.3.1.181] (K03801)
  lipoyltransferase 1 (K10105)
